Charged-CYS-tRNAs (cpd26692) in ModelSEED biochemistry

formula C31H40N12O22P3RS, charge -2; SMILES *OP(=O)([O-])OC[C@H]1O[C@@H](n2ccc(N)nc2=O)[C@H](O)[C@@H]1OP(=O)([O-])OC[C@H]1O[C@@H](n2ccc(N)nc2=O)[C@H](O)[C@@H]1OP(=O)([O-])OC[C@H]1O[C@@H](n2cnc3c(N)ncnc32)[C@H](OC(=O)[C@@H]([NH3+])CS)[C@@H]1O

Synonyms: L-CYSTEINYL-TRNA(CYS); an L-cysteinyl-[tRNACys]

MetaCyc Charged-CYS-tRNAs

Formed in:
- ATP + L-Cysteine + CYS-tRNAs <=> PPi + AMP + H+ + Charged-CYS-tRNAs (rxn19348, EC 6.1.1.16)
- H+ + H2S + L-SEP-tRNACys <=> Phosphate + Charged-CYS-tRNAs (rxn21078, EC 2.5.1.73)
Consumed in:
- H2O + Charged-CYS-tRNAs <=> L-Cysteine + CYS-tRNAs (rxn42371, EC 3.1.1.29)
- H2O + ATP + Charged-CYS-tRNAs + a [protein] C-terminal L-alanine <=> PPi + AMP + H+ + CYS-tRNAs + a [protein] C-terminal L-alaninyl-L-cysteine (rxn58931)